Selective Estrogen Receptor Modulators
Mus musculus, Comparative Toxicogenomics Database, MeSH D020845

Interactions in context:
- Selective Estrogen Receptor Modulators binds to and affects the activity of ESR1 protein (PMID 15925950)
- Selective Estrogen Receptor Modulators binds to and results in increased activity of ESR2 protein (PMID 18559275)

Effects on cell and tissue processes:
- Selective Estrogen Receptor Modulators inhibits the reaction [FKRP protein mutant form results in decreased bone mineralization], in Femur (PMID 29571322)
- Selective Estrogen Receptor Modulators inhibits the reaction [FKRP protein mutant form results in decreased bone mineralization], in Tibia (PMID 29571322)
- Selective Estrogen Receptor Modulators inhibits the reaction [FKRP protein mutant form results in increased collagen fibril organization], in Leg, Muscle, Skeletal (PMID 29571322)
- Selective Estrogen Receptor Modulators inhibits the reaction [FKRP protein mutant form results in increased collagen fibril organization], in Quadriceps Muscle (PMID 29571322)
- Selective Estrogen Receptor Modulators inhibits the reaction [FKRP protein mutant form results in increased collagen fibril organization], in Diaphragm (PMID 29571322)
- Selective Estrogen Receptor Modulators inhibits the reaction [FKRP protein mutant form results in increased collagen fibril organization], in Heart (PMID 29571322)
- Selective Estrogen Receptor Modulators inhibits the reaction [FKRP protein mutant form results in increased collagen fibril organization], in Hamstring Muscles (PMID 29571322)
- Selective Estrogen Receptor Modulators inhibits the reaction [FKRP protein mutant form results in increased leukocyte migration involved in inflammatory response], in Leg, Muscle, Skeletal (PMID 29571322)
- Selective Estrogen Receptor Modulators inhibits the reaction [FKRP protein mutant form results in increased leukocyte migration involved in inflammatory response], in Diaphragm (PMID 29571322)
- Selective Estrogen Receptor Modulators inhibits the reaction [FKRP protein mutant form affects locomotion], in Leg (PMID 29571322)
- Selective Estrogen Receptor Modulators inhibits the reaction [FKRP protein mutant form affects muscle cell cellular homeostasis], in Leg, Muscle, Skeletal (PMID 29571322)
- Selective Estrogen Receptor Modulators inhibits the reaction [FKRP protein mutant form results in increased necrotic cell death], in Diaphragm (PMID 29571322)
- Selective Estrogen Receptor Modulators inhibits the reaction [FKRP protein mutant form affects regulation of heart rate], in Diaphragm (PMID 29571322)
- Selective Estrogen Receptor Modulators inhibits the reaction [FKRP protein mutant form results in decreased respiratory gaseous exchange by respiratory system], in Diaphragm (PMID 29571322)
- Selective Estrogen Receptor Modulators inhibits the reaction [FKRP protein mutant form results in increased skeletal muscle hypertrophy], in Leg, Muscle, Skeletal (PMID 29571322)
